Root hair cell, tissue not stated
Oryza sativa, GreenCells

Tissue: tissue not stated

Published markers (57):
- LOC_Os01g07030: -; PCMDB
- LOC_Os01g07060: -; PCMDB
- LOC_Os01g08170: -; PCMDB
- LOC_Os01g14650: -; PCMDB
- LOC_Os01g18970: -; PCMDB
- LOC_Os01g56420: -; PCMDB
- LOC_Os01g71080: -; PCMDB
- LOC_Os02g02190: -; PCMDB
- LOC_Os02g09220: -; PCMDB
- LOC_Os02g18430: -; PCMDB
- LOC_Os02g33820: -; PCMDB
- LOC_Os02g34940: -; PCMDB
- LOC_Os02g54570: -; PCMDB
- LOC_Os03g05640: -; PCMDB
- LOC_Os03g06010: -; PCMDB
- LOC_Os03g06040: -; PCMDB
- LOC_Os03g09970: -; PCMDB
- LOC_Os03g13160: -; PCMDB
- LOC_Os03g17870: -; PCMDB
- LOC_Os03g31480: -; PCMDB
- LOC_Os03g41130: -; PCMDB
- LOC_Os03g49270: -; PCMDB
- LOC_Os03g52370: -; PCMDB
- LOC_Os03g52390: -; PCMDB
- LOC_Os03g61590: -; PCMDB
- LOC_Os04g39600: -; PCMDB
- LOC_Os04g41710: -; PCMDB
- LOC_Os04g46910: -; PCMDB
- LOC_Os04g57860: -; PCMDB
- LOC_Os05g04690: -; PCMDB
- LOC_Os06g08190: -; PCMDB
- LOC_Os06g15600: -; PCMDB
- LOC_Os06g22919: -; PCMDB
- LOC_Os06g29470: -; PCMDB
- LOC_Os07g30090: -; PCMDB
- LOC_Os07g31610: -; PCMDB
- LOC_Os07g34710: -; PCMDB
- LOC_Os07g35860: -; PCMDB
- LOC_Os07g36750: -; PCMDB
- LOC_Os07g44460: -; PCMDB
- LOC_Os08g02700: -; PCMDB
- LOC_Os08g14200: -; PCMDB
- LOC_Os08g15420: -; PCMDB
- LOC_Os08g30770: -; PCMDB
- LOC_Os09g24370: -; PCMDB
- LOC_Os10g03400: -; PCMDB
- LOC_Os10g30330: -; PCMDB
- LOC_Os10g31510: -; PCMDB
- LOC_Os10g31640: -; PCMDB
- LOC_Os10g31660: -; PCMDB
- LOC_Os10g31670: -; PCMDB
- LOC_Os10g39160: -; PCMDB
- LOC_Os10g39890: -; PCMDB
- LOC_Os11g08380: -; PCMDB
- LOC_Os12g26960: -; PCMDB
- LOC_Os12g36850: -; PCMDB
- LOC_Os12g38300: -; PCMDB
